Solavetivone (cpd06629) in ModelSEED biochemistry

formula C15H22O, charge 0, mass 218.0; SMILES C=C(C)[C@@H]1CC[C@@]2(C1)C(C)=CC(=O)C[C@H]2C; InChIKey FGCUSSRGQNHZRW-UMVBOHGHSA-N

Synonyms: ()-(2R,5S,10R)-2-isopropenyl-6,10-dimethylspiro[4.5]dec-6-en-8-one; ()-solavetivone; (-)-(2R,5S,10R)-2-isopropenyl-6,10-dimethylspiro[4.5]dec-6-en-8-one; (-)-solavetivone; (2R,5S,10R)-6,10-dimethyl-2-(prop-1-en-2-yl)spiro[4.5]dec-6-en-8-one; katahdinone

KEGG C09737; MetaCyc CPD-4721; ChEBI 9192

Formed in:
- NADPH + O2 + H+ + Solavetivol => 2 H2O + NADP + Solavetivone (rxn16421, EC 1.14.13.121)
- 2 NADPH + 2 O2 + 2 H+ + Vetispiradiene => 3 H2O + 2 NADP + Solavetivone (rxn23644, EC 1.14.13.121)
- 2 O2 + Vetispiradiene + 2 Reduced flavin <=> 3 H2O + 2 H+ + Solavetivone + 2 Flavin (rxn42573, EC 1.14.14.151)
- O2 + Solavetivol + Reduced flavin <=> 2 H2O + H+ + Solavetivone + Flavin (rxn42757)
- O2 + Solavetivol + reduced [NADPH--hemoprotein reductase] <=> 2 H2O + H+ + Solavetivone + oxidized [NADPH--hemoprotein reductase] (rxn49835)
- 2 O2 + (-)-premnaspirodiene + 2 reduced [NADPH--hemoprotein reductase] <=> 3 H2O + 2 H+ + Solavetivone + 2 oxidized [NADPH--hemoprotein reductase] (rxn50076)
Consumed in:
- O2 + Solavetivone + Donor-H2 <=> H2O + Acceptor + 15-hydroxysolavetivone (rxn23195, EC 1.14.-.-)